Target: SERAC1
Organism: Homo sapiens
Identifier: Q96JX3
Protein name: Protein SERAC1

Regulation collected from pathway and interaction resources:
- AR (Androgen receptor) regulates transcription of SERAC1 [HTRIdb; PMID 20610535]

Intercellular roles and location: intracellular, transmembrane